A lipid-related gene of Saccharomyces cerevisiae S288c (LIPID MAPS Proteome Database).

Function: Involved in resistance to arsenic compounds
Function: Involved in resistance to arsenic compounds. {ECO:0000269 PubMed:9234670}.
Similarity: Belongs to the arsenical resistance-3 (ACR3) (TC 2.A.59) family
Similarity: Belongs to the arsenical resistance-3 (ACR3) (TC 2.A.59) family. {ECO:0000305}.
Subcellular Location: Membrane ; Multi-pass membrane protein .
Subcellular Location: Membrane {ECO:0000305}; Multi-pass membrane protein {ECO:0000305}.
GO function: antimonite transmembrane transporter activity (IMP); antiporter activity (IMP); arsenite transmembrane transporter activity (IDA); bile acid:sodium symporter activity (IEA)
GO process: antimonite transport (IMP); arsenite transport (IMP); response to arsenic-containing substance (IEA)
GO component: integral component of membrane (IEA); plasma membrane (IDA)
Domains: Arsenical-R_Acr3; Bile acid:sodium symporter/arsenical resistance protein Acr3

The entry described above is ARR3, Arr3p (Saccharomyces cerevisiae S288c).